Lidocaine (Antiarrhythmic) Action Pathway
Source: PathBank, through Pathway Commons. Organism: Homo sapiens.
Genes (47): ABCC8, ABCC9, ALG10B, ATP1A1, ATP1A2, ATP1A3, ATP1A4, ATP1B1, ATP1B2, ATP1B3, CACNA1C, CACNA1G, CACNA1H, CACNA2D2, CACNB1, CYP1A2, CYP3A4, DLG1, FXYD2, HCN4, KCNA5, KCND3, KCNE1, KCNE2, KCNH2, KCNIP2, KCNJ11, KCNJ2, KCNJ3, KCNJ4, KCNJ5, KCNJ8, KCNK1, KCNQ1, RYR2, SCN5A, SCNN1A, SCNN1B, SCNN1D, SCNN1G, SLC8A1, SNTA1, SNTB1, SNTB2, TPM1, TPM2, TRPV5
Small molecules (12): 2,6-dimethylaniline; 2-Amino-3-methylbenzoate; 3-Hydroxylidocaine; 3-Hydroxymonoethylglycinexylidide; 4-hydroxy-2,6-dimethylaniline; calcium(2+); formaldehyde; glycinexylidide; lidocaine; monoethylglycinexylidide; potassium(1+); sodium(1+)
These relations were computed from reaction records, so a cited paper may support only one of the underlying steps.

Binary relations derived from the pathway's reactions:
Each of ABCC8, ABCC9, KCNA5, KCND3, KCNE1, KCNE2, KCNH2, KCNIP2, KCNJ11, KCNJ2, KCNJ3, KCNJ4, KCNJ5, KCNJ8, KCNK1, KCNQ1 catalyses a step that precedes the step catalysed by ATP1A1, ATP1A2, ATP1A3, ATP1A4, ATP1B1, ATP1B2, ATP1B3, FXYD2 [PMID 2430951, 2477373, 2559024, 2838329, 8798450, 8918259 and 64 more]; HCN4.
Each of ALG10B, SNTA1, SNTB1, SNTB2 catalyses a step that precedes the step catalysed by ATP1A1, ATP1A2, ATP1A3, ATP1A4, ATP1B1, ATP1B2, ATP1B3, FXYD2, HCN4.
Each of ATP1A1, ATP1A2, ATP1A3, ATP1A4, ATP1B1, ATP1B2, ATP1B3, FXYD2 catalyses a step that precedes the step catalysed by ABCC8, ABCC9, KCNA5, KCND3, KCNE1, KCNE2, KCNH2, KCNIP2, KCNJ11, KCNJ2, KCNJ3, KCNJ4, KCNJ5, KCNJ8, KCNK1, KCNQ1 [PMID 2430951, 2477373, 2559024, 2838329, 8798450, 8918259 and 64 more]; ALG10B, SNTA1, SNTB1, SNTB2; DLG1, SCN5A, SCNN1A, SCNN1B, SCNN1D, SCNN1G [PMID 1309946, 1325650, 2430951, 2477373, 2559024, 2838329 and 51 more]; SLC8A1 [PMID 1374913, 2430951, 2477373, 2559024, 2838329, 8021246 and 12 more].
Each of CACNA1C, CACNA2D2, CACNB1, TRPV5 catalyses a step that precedes the step catalysed by RYR2; SLC8A1 [PMID 1309948, 1374913, 2457808, 2844759, 5961668, 6218823 and 54 more].
Each of CACNA1G, CACNA1H catalyses a step that precedes the step catalysed by RYR2, SLC8A1.
Each of DLG1, SCN5A, SCNN1A, SCNN1B, SCNN1D, SCNN1G catalyses a step that precedes the step catalysed by ATP1A1, ATP1A2, ATP1A3, ATP1A4, ATP1B1, ATP1B2, ATP1B3, FXYD2 [PMID 1309946, 1325650, 2430951, 2477373, 2559024, 2838329 and 51 more]; HCN4.
HCN4 catalyses a step that precedes the step catalysed by ABCC8, ALG10B, DLG1, KCNA5, KCND3, KCNE1, KCNE2, KCNH2, KCNIP2, KCNJ2, KCNJ3, KCNJ4, KCNJ5, KCNJ8, KCNK1, KCNQ1, SCN5A, SCNN1A, SCNN1B, SCNN1D, SCNN1G, SLC8A1, SNTA1, SNTB1, SNTB2; ABCC9, KCNJ11 [PMID 9023774, 9230439, 9452476, 9831708, 10025409, 10219239 and 55 more].
SLC8A1 catalyses a step that precedes the step catalysed by ATP1A1, ATP1A2, ATP1A3, ATP1A4, ATP1B1, ATP1B2, ATP1B3, FXYD2 [PMID 1374913, 2430951, 2477373, 2559024, 2838329, 8021246 and 12 more]; CACNA1C, CACNA2D2, CACNB1, TRPV5 [PMID 1309948, 1374913, 2457808, 2844759, 5961668, 6218823 and 54 more]; CACNA1G, CACNA1H, HCN4.
lidocaine is consumed under control of CYP1A2 [PMID 15447735]; CYP3A4 [PMID 15383492, 15447735, 15887009, 18846481].
3-Hydroxylidocaine is used to produce 3-Hydroxymonoethylglycinexylidide.
monoethylglycinexylidide is used to produce 2,6-dimethylaniline, 3-Hydroxymonoethylglycinexylidide, glycinexylidide.
2,6-dimethylaniline is used to produce 2-Amino-3-methylbenzoate, 4-hydroxy-2,6-dimethylaniline.
glycinexylidide is used to produce 2,6-dimethylaniline.
lidocaine is used to produce 2,6-dimethylaniline, 3-Hydroxylidocaine, formaldehyde, monoethylglycinexylidide.
CYP1A2 controls production of 3-Hydroxylidocaine, monoethylglycinexylidide; formaldehyde [PMID 8553685].
CYP3A4 controls production of 3-Hydroxylidocaine; formaldehyde [PMID 9586962]; monoethylglycinexylidide [PMID 15887009].
Each of ABCC8, ABCC9, KCNA5, KCND3, KCNE1, KCNE2, KCNH2, KCNIP2, KCNJ11, KCNJ2, KCNJ3, KCNJ4, KCNJ5, KCNJ8, KCNK1, KCNQ1 controls transport of the chemical potassium(1+) [PMID 9023774, 9230439, 9452476, 9831708, 10025409, 10219239 and 51 more].
Each of ALG10B, DLG1 controls transport of the chemical potassium(1+).
Each of ATP1A1, ATP1A2, ATP1A3, ATP1A4, ATP1B1, ATP1B2, ATP1B3 controls transport of the chemical sodium(1+) [PMID 2430951, 2477373, 2559024, 2838329, 8798450, 8918259 and 7 more]; potassium(1+) [PMID 2430951, 2477373, 2559024, 2838329, 8798450, 8833915 and 10 more].
Each of CACNA1C, CACNA2D2 controls transport of the chemical calcium(2+) [PMID 1309948, 2457808, 2844759, 5961668, 6218823, 7641683 and 63 more].
Each of CACNA1G, CACNA1H controls transport of the chemical calcium(2+).
Each of CACNB1, TRPV5 controls transport of the chemical calcium(2+) [PMID 1309948, 2457808, 2844759, 5961668, 6218823, 8107964 and 49 more].
FXYD2 controls transport of the chemical potassium(1+), sodium(1+) [PMID 2430951, 2477373, 2559024, 2838329, 8798450, 8918259 and 7 more].
HCN4 controls transport of the chemical sodium(1+); potassium(1+) [PMID 9023774, 9230439, 9452476, 9831708, 10025409, 10219239 and 51 more].
RYR2 controls transport of the chemical calcium(2+) [PMID 2298749, 2321095, 2536303, 7588753, 8809036, 9395096 and 10 more].
Each of SCN5A, SCNN1A, SCNN1B, SCNN1D, SCNN1G controls transport of the chemical sodium(1+) [PMID 1309946, 1325650, 7720699, 8626462, 8987816, 9037075 and 38 more].
SLC8A1 controls transport of the chemical calcium(2+), sodium(1+) [PMID 1374913, 8021246, 12406570, 20298697, 26421717].
Each of SNTA1, SNTB1, SNTB2 controls transport of the chemical sodium(1+).
Found in complexes with one another: ATP1A1, ATP1A2, ATP1A3, ATP1A4, ATP1B1, ATP1B2, ATP1B3, FXYD2 [PMID 14681455, 18075585, 19542013, 21228272, 25772291, 35803952 and 1 more].
Found in complexes with one another: ABCC8, ABCC9, KCNJ11, KCNJ8 [PMID 9182806, 9382894, 9488482, 9831708, 10194514, 14681455 and 6 more].
Found in complexes with one another: SCN5A, SNTA1, SNTB1, SNTB2 [PMID 14681455, 19899002, 29068540].
Found in complexes with one another: ALG10B, KCNE2, KCNH2 [PMID 10219239, 14681455].
Found in complexes with one another: CACNA1C, CACNA2D2, CACNB1.
Found in complexes with one another: CACNA1G, CACNA1H.
Found in complexes with one another: DLG1, KCNA5.
Found in complexes with one another: KCND3, KCNIP2.
Found in complexes with one another: KCNE1, KCNQ1 [PMID 12623297, 14681455, 20974964, 25037568].
Found in complexes with one another: KCNJ2, KCNJ4.
Found in complexes with one another: KCNJ3, KCNJ5 [PMID 9478984, 9765280, 14681455].
Found in complexes with one another: TPM1, TPM2.